omega-Conotoxin
KEGG compound C19906

[Classification]
- Natural toxins > Venoms > Mollusk venoms > Peptides

[Cross-references]
- CAS: 117630-06-5
- PubChem: 135626372
